Thorium Compounds
Mus musculus, Comparative Toxicogenomics Database, MeSH D017970

Thorium Compounds results in increased phosphorylation of protein:
- H2ax, Mapk1, Mapk3, Nfkbia, Rela (PMID 35636501)

Thorium Compounds results in increased activity of protein:
- Cat, Sod1 (PMID 35636501)

Interactions in context:
- Thorium Compounds results in increased expression of and results in increased secretion of IL6 protein (PMID 35636501)
- Thorium Compounds results in increased expression of and results in increased secretion of TNF protein (PMID 35636501)

Effects on cell and tissue processes:
- Thorium Compounds results in increased membrane lipid catabolic process, in Liver (PMID 35636501)
- Thorium Compounds results in increased membrane lipid catabolic process, in Lung (PMID 35636501)
- Thorium Compounds results in increased membrane lipid catabolic process, in Kidney (PMID 35636501)
